Organism: Oceanobacillus iheyensis (strain DSM 14371 / CIP 107618 / JCM 11309 / KCTC 3954 / HTE831)

Member: Fructose-1,6-bisphosphatase class 3, gene fbp (OB2859), UniProt Q8EMI3, EC 3.1.3.11
  beta-D-fructose 1,6-bisphosphate + H2O = beta-D-fructose 6-phosphate + phosphate [RHEA:11064]
  Cofactors: Mn(2+)
  Evidence for the pathway: by sequence model
Member: Phosphoenolpyruvate carboxykinase (ATP), gene pckA (OB2315), UniProt Q8EP04, EC 4.1.1.49
  oxaloacetate + ATP = phosphoenolpyruvate + ADP + CO2 [RHEA:18617]
  Cofactors: Mn(2+)
  Location: Cytoplasm
  Function: Involved in the gluconeogenesis. Catalyzes the conversion of oxaloacetate (OAA) to phosphoenolpyruvate (PEP) through direct phosphoryl transfer between the nucleoside triphosphate and OAA.
  Evidence for the pathway: by sequence model
Member: Glucose-6-phosphate isomerase, gene pgi (OB2336), UniProt Q8ENY8, EC 5.3.1.9
  alpha-D-glucose 6-phosphate = beta-D-fructose 6-phosphate [RHEA:11816]
  Location: Cytoplasm
  Function: Catalyzes the reversible isomerization of glucose-6-phosphate to fructose-6-phosphate.
  Evidence for the pathway: by sequence model
Member: Triosephosphate isomerase, gene tpiA (OB2436), UniProt Q8ENP4, EC 5.3.1.1
  D-glyceraldehyde 3-phosphate = dihydroxyacetone phosphate [RHEA:18585]
  Location: Cytoplasm
  Function: Involved in the gluconeogenesis. Catalyzes stereospecifically the conversion of dihydroxyacetone phosphate (DHAP) to D-glyceraldehyde-3-phosphate (G3P).
  Evidence for the pathway: by sequence model

Pathway: gluconeogenesis (carbohydrate biosynthesis) in Oceanobacillus iheyensis (strain DSM 14371 / CIP 107618 / JCM 11309 / KCTC 3954 / HTE831).
